# recX to yfhH operon

Organism: Bacillus subtilis 168
Source: SubtiWiki

Genes in order:
1. recX (BSU_08520): recombination protein
2. yfhH (BSU_08530): unknown
